# CTDSPL
Organism: Homo sapiens
Modification: phosphorylation
Protein name: CTD small phosphatase-like protein

Substrates and sites (the sources may list a subunit or partner of the modifying enzyme):
RB1: Ser807 [SIGNOR; PMID 15051889]; Ser811 [SIGNOR; PMID 15051889]
SMAD1: Ser187 [NCI-PID, SIGNOR; PMID 17085434]; Ser195 [NCI-PID, SIGNOR; PMID 17085434]; Ser206 [NCI-PID, SIGNOR; PMID 17085434]; Ser214 [NCI-PID, SIGNOR; PMID 17085434]
SMAD2: Thr220 [NCI-PID, SIGNOR; PMID 17035229]; Ser245 [NCI-PID, SIGNOR; PMID 17035229]; Ser250 [NCI-PID, SIGNOR; PMID 17035229]; Ser255 [NCI-PID, SIGNOR; PMID 17035229]
SMAD3: Ser204 [NCI-PID, SIGNOR; PMID 17035229]; Ser208 [NCI-PID, SIGNOR; PMID 17035229]; Ser213 [NCI-PID, SIGNOR; PMID 17035229]